A KEGG ortholog group

[Pathways]
- ABC transporters (map02010)

[Functional classification]
- KEGG Orthology (KO) > Brite Hierarchies > Protein families: signaling and cellular processes > Transporters
- Transporters > ABC transporters, prokaryotic type > Mineral and organic ion transporters > Spermidine/putrescine transporter

Name of this ortholog: spermidine/putrescine transport system substrate-binding protein
KEGG ortholog K11069
Symbol: potD

[Genes in model organisms]
- Escherichia coli K-12 MG1655: potD
- Pseudomonas aeruginosa PAO1: PA0203, PA0323, potD

[Cross-references]
- COG: COG0687
- TC: 3.A.1.11

[References]
- Furuchi T et al. Characteristics of the gene for a spermidine and putrescine transport system that maps at 15 min on the Escherichia coli chromosome. J Biol Chem 266:20928-33 (1991) PMID:1939142
